A KEGG ortholog group

Functional classification:
- KEGG Orthology (KO) > Not Included in Pathway or Brite > Unclassified: metabolism > Enzymes with EC numbers

This ortholog is hydrogenase-4 component J.
KEGG ortholog K12145
Symbol: hyfJ
EC: 1.-.-.-

Genes in model organisms:
- Escherichia coli K-12 MG1655: hyfJ

References:
- Andrews SC et al. A 12-cistron Escherichia coli operon (hyf) encoding a putative proton-translocating formate hydrogenlyase system. Microbiology 143 ( Pt 11):3633-47 (1997) PMID:9387241
